Target: K2P4.1
Class: voltage-gated ion channel
Family: Two-pore domain potassium channels  (K2P)
Genes: human KCNK4; mouse Kcnk4; rat Kcnk4

Ligands:
- Endogenous: arachidonic acid (activator; human; studied at 1-10 µM; PMID 9628867)
- Endogenous: arachidonic acid (activator, positive; rat; PMID 7623282)
- Approved drug: riluzole (activator; human; studied at 1-100 µM; PMID 10779373)
- Approved drug: riluzole (activator, positive, non-selective; human; PMID 10779373)
- Ba2+ (channel blocker; rat; PMID 7623282)